Reaction: indole-3-methanol (MNXM5182) + H2O2 (MNXM732620) = skatole (MNXM5299) + O2 (MNXM735438) + H2O (WATER)
Mass and charge balanced.
Compounds:
- indole-3-methanol (MNXM5182; chebi:24814), C9H9NO, charge 0, SMILES OCC1=CNC2=C1C=CC=C2
- H2O2 (MNXM732620; chebi:16240), H2O2, charge 0, SMILES [H]OO[H]
- skatole (MNXM5299; chebi:9171), C9H9N, charge 0, SMILES CC1=CNC2=C1C=CC=C2
- O2 (MNXM735438; chebi:15379), O2, charge 0, SMILES O=O
- H2O (WATER; mnx:WATER), H2O, charge 0, SMILES [H]O[H]

The same reaction in each source database:
- MetaCyc: skatole + dioxygen + H2O => indole-3-carbinol + hydrogen peroxide

Names: tryptophan 2'-dioxygenase
EC numbers: 1.13.99.3 (tryptophan 2'-dioxygenase)
Source identifiers: MetaCyc RXN-21811
MetaNetX MNXR193433
